Ligand: all-trans-Retinoic acid
Organism: Mus musculus

Receptors in cell-cell communication lists:
- Rara (Retinoic acid receptor alpha): listed by MEBOCOST; metabolite nuclear receptor; PMID 20615454
- Rxra (Retinoic acid receptor RXR-alpha): listed by MEBOCOST; metabolite nuclear receptor
- Rxrb (Retinoic acid receptor RXR-beta): listed by MEBOCOST; metabolite nuclear receptor
- Rxrg (Retinoic acid receptor RXR-gamma): listed by MEBOCOST; metabolite nuclear receptor